Thr_leader regulon
Erwinia carotovora subsp. atroseptica SCRI1043, RegPrecise 3

Biological process: Threonine biosynthesis
Regulator family: RF00506
Regulog: Thr_leader - Enterobacteriales
Regulator type: RNA regulatory element
Size: 3 genes in 1 operons
Method: comparative genomics reconstruction; positions are relative to the first gene's start codon

Regulated operons:
- thrA-thrB-thrC. Element: ACTATCAGCCTAATC... at -209 (score 106.2). Genes: thrA (ECA3891): Aspartokinase (EC 2.7.2.4) / Homoserine dehydrogenase (EC 1.1.1.3); thrB (ECA3890): Homoserine kinase (EC 2.7.1.39); thrC (ECA3889): Threonine synthase (EC 4.2.3.1).
